Pathway figure: MTOR pathway as a therapeutic target
Paper: Therapeutic targeting of the mTOR-signalling pathway in cancer: benefits and limitations. M Moschetta, et al. Br J Pharmacol. 2014 Aug;171(16):3801-3813. PMC4128044, F2
Possible Homo sapiens genes, matched automatically to the figure's text: PDK1, TSC1, TSC2, RHEB

Caption: The mTOR pathway as a therapeutic target. mTOR represents one of the key growth and survival pathways involved in the pathogenesis of several tumours and thus represents an appealing therapeutic target. Several novel direct or indirect mTOR targeting agents have been developed and assessed in clinical trials.
